EC 1.1.1.79: glyoxylate reductase (NADP+) (BRENDA) (part 2 of 4)

Protein in Homo sapiens: recombinant [Mdluli 2005]; studied in [Genolet 2005, Booth 2006]; GRHPR (Q9UBQ7) [Pan 2013, Zong 2016]
Natural substrates and products in Homo sapiens: glyoxylate + NAD(P)H -> glycolate + NAD(P)+ (the enzyme plays a protective role in detoxification of glyoxylate) [Mdluli 2005]; hydroxypyruvate + NAD(P)H -> D-glycerate + NAD(P)+ + H+ [Mdluli 2005, Booth 2006]; glyoxylate + NADPH -> glycolate + NADP+ (key enzyme in glyoxylate pathway) [Genolet 2005]; glyoxylate + NAD(P)H -> glycolate + NAD(P)+ (the enzyme is involved in removal of the metabolic by-product from liver) [Booth 2006]; enzyme deficiency leads to primary hyperoxaluria type 2 with increased urinary oxalate levels, formation of kidney stones, and renal failure [Booth 2006]; D-glycerate + NAD+ -> hydroxypyruvate + NADH + H+ [Zong 2016]; glycolate + NADP+ <=> glyoxylate + NADPH + H+ [Zong 2016]
Substrates and products in Homo sapiens: glyoxylate + NAD(P)H -> glycolate + NAD(P)+ [Mdluli 2005, Booth 2006]; glyoxylate + NADH -> glycolate + NAD+ (affinity for NADPH is lower than affinity for NADH) [Mdluli 2005]; glyoxylate + NADPH -> glycolate + NADP+ [Mdluli 2005]; hydroxypyruvate + NAD(P)H -> D-glycerate + NAD(P)+ + H+ (preferred substrate) [Mdluli 2005]; hydroxypyruvate + NADH -> D-glycerate + NAD+ (affinity for NADPH is lower than affinity for NADH) [Mdluli 2005]; hydroxypyruvate + NADPH -> D-glycerate + NADP+ [Mdluli 2005]; structural basis of enzyme substrate specificity, active site structure and substrate binding, no activity with pyruvate, overview [Booth 2006]
Cofactors in Homo sapiens: NADH [Mdluli 2005, Booth 2006]; NADH (higher affinity for NADPH) [Mdluli 2005]; NADPH (preferred cofactor) [Mdluli 2005]; NADPH (lower affinity for NADH) [Mdluli 2005]; NADPH [Booth 2006, Zong 2016]; NADPH (binding structure) [Booth 2006]; NAD+ [Zong 2016]; NADP+ [Zong 2016]
Inhibitors (-) in Homo sapiens: D-glycerate (the enzyme shows product inhibition) [Booth 2006]
KM in Homo sapiens: kinetics [Mdluli 2005]; 0.011 mM for NADPH (37°C) [Mdluli 2005]; 0.011 mM for NADPH (pH 7.5, 37°C, recombinant enzyme) [Mdluli 2005]; 0.058 mM for Hydroxypyruvate (37°C, cofactor: NAPDH) [Mdluli 2005]; 0.058 mM for Hydroxypyruvate (pH 7.5, 37°C, recombinant enzyme, with NADPH) [Mdluli 2005]; 0.19 mM for Hydroxypyruvate (37°C, cofactor: NADH) [Mdluli 2005]; 0.19 mM for Hydroxypyruvate (pH 7.5, 37°C, recombinant enzyme, with NADH) [Mdluli 2005]; 0.24 mM for glyoxylate (37°C, cofactor: NADPH) [Mdluli 2005]; 0.24 mM for glyoxylate (pH 7.5, 37°C, recombinant enzyme, with NADPH) [Mdluli 2005]; 1 mM for glyoxylate (37°C, cofactor: NADH) [Mdluli 2005]; 1 mM for glyoxylate (pH 7.5, 37°C, recombinant enzyme, with NADH) [Mdluli 2005]; 2.42 mM for NADH (37°C) [Mdluli 2005]; 2.42 mM for NADH (pH 7.5, 37°C, recombinant enzyme) [Mdluli 2005]
kcat in Homo sapiens: 27 s-1 for glyoxylate (37°C, cofactor: NADPH) [Mdluli 2005]; 27 s-1 for glyoxylate (pH 7.5, 37°C, recombinant enzyme, with NADPH) [Mdluli 2005]; 38 s-1 for Hydroxypyruvate (37°C, cofactor: NAPDH) [Mdluli 2005]; 38 s-1 for Hydroxypyruvate (pH 7.5, 37°C, recombinant enzyme, with NADPH) [Mdluli 2005]; 65 s-1 for Hydroxypyruvate (37°C, cofactor: NADH) [Mdluli 2005]; 65 s-1 for Hydroxypyruvate (pH 7.5, 37°C, recombinant enzyme, with NADH) [Mdluli 2005]; 67 s-1 for glyoxylate (37°C, cofactor: NADH) [Mdluli 2005]; 67 s-1 for glyoxylate (pH 7.5, 37°C, recombinant enzyme, with NADH) [Mdluli 2005]
Function in Homo sapiens: malfunction (enzyme deficiency causes primary hyperoxaluria type 2) [Pan 2013]; metabolism (glyoxylate reductase/hydroxypyruvate reductase (GRHPR) is a key enzyme in the glyoxylate cycle) [Pan 2013]; malfunction (enzyme deficiency is the underlying cause of primary hyperoxaluria type 2 (PH2) and leads to increased urinary oxalate levels, formation of kidney stones and renal failure. Upregulation of glyoxylate reductase/hydroxypyruvate reductase (GRHPR) is associated with intestinal epithelial cells apoptosis in TNBS-induced experimental colitis, the phenomenon also occurs in patients with Crohn's disease. Overexpression of GRHPR is accompanied by active caspase-3 and cleaved poly ADP-ribose polymerase (PARP) accumulation. Knockdown of GRHPR inhibits the accumulation of active caspase-3 and cleaved PARP in TNF-alpha treated HT-29 cells) [Zong 2016]; physiological function (upregulation of glyoxylate reductase/hydroxypyruvate reductase is associated with intestinal epithelial cells apoptosis in trinitrobenzenesulfonic acid-induced colitis) [Zong 2016]; physiological function (human glyoxylate reductase/hydroxypyruvate reductase (GRHPR) is a D-2 hydroxy-acid dehydrogenase that plays a critical role in the removal of the metabolic by-product glyoxylate from the liver) [Zong 2016]
Expression in Homo sapiens: up-regulated (upregulation of glyoxylate reductase/hydroxypyruvate reductase (GRHPR) by trinitrobenzenesulphonic acid, which induces experimental colitis and intestinal epithelial cell apoptosis) [Zong 2016]
Localisation in Homo sapiens: cytosol [Mdluli 2005]
Source tissue in Homo sapiens: liver [Genolet 2005, Booth 2006, Zong 2016]; liver (the enzyme plays a critical role in the removal of the metabolic by-product glyoxylate from within the liver. Deficiency of this enzyme is the underlying cause of primary hyperoxaluria type 2 (PH2) and leads to increased urinary oxalate levels, formation of kidney stones and renal failure) [Booth 2006]; HEP-3B cell [Pan 2013]; Hep-G2 cell [Pan 2013]; hepatocellular carcinoma cell (enzyme GRHPR is lost in hepatocellular carcinoma (HCC) and proliferative HCC cells) [Pan 2013]; HL-7702 cell [Pan 2013]; Huh-7 cell (GRHPR is reduced in proliferative Huh7 cells) [Pan 2013]; immunohistochemic tissue expression analysis of GRHPR, overview. GRHPR shows a lower expression in tumor tissues than in nontumoral tissues. GRHPR is negatively correlated with Ki-67 [Pan 2013]; SMMC-7721 cell [Pan 2013]; epithelium [Zong 2016]; HT-29 cell [Zong 2016]; HT-29 cell (cultured with tumor necrosis factor alpha) [Zong 2016]; intestinal epithelial cell [Zong 2016]; intestine [Zong 2016]
Variants in Homo sapiens: G160R (site-directed mutagenesis, the mutant shows reduced catalytic activity compared to the wild-type enzyme) [Booth 2006]; G165D (site-directed mutagenesis, the mutant shows reduced catalytic activity compared to the wild-type enzyme) [Booth 2006]; M322R (site-directed mutagenesis, the mutant shows reduced catalytic activity compared to the wild-type enzyme) [Booth 2006]; R302C (site-directed mutagenesis, the mutant shows reduced catalytic activity compared to the wild-type enzyme) [Booth 2006]
pH optimum in Homo sapiens: 7.5 (assay at) [Mdluli 2005, Booth 2006]
Temperature optimum in Homo sapiens: 37 °C (assay at) [Mdluli 2005]
Crystal structure in Homo sapiens: purified detagged recombinant enzyme in ternary complex with product D-glycerate and cofactor NADPH, sitting drop vapour diffusion method, 5.5 mg/ml protein in 20 mM Tris-HCl, pH 8.5, 1 mM 2-mercaptoethanol, 0.2 mM NADPH, and 0.5 mm di-sodium oxalate, mixed with mother liquor, containing 15% w/v PEG 8000, 0.2 M ammonium sulfate, and 0.1 M sodium cacodylate, pH 6.5, to 0.002 ml drops, 18°C, X-ray diffraction structure determination and analysis at 2.2 A resolution [Booth 2006]; sitting-drop vapour-diffusipon method. Crystal structure at 2.2 Å resolution. There are four copies of GRHPR in the crystallographic asymmetric unit: in each homodimer, one subunit forms a ternary (enzyme/NADPH/reduced substrate) complex, and the other a binary (enzyme/NADPH) form. The spatial arrangement of the two enzyme domains is the same in binary and ternary forms [Booth 2006]
Cloning in Homo sapiens: expression in Escherichia coli strain JM109 [Mdluli 2005]; expression of His-tagged wild-type and mutant enzymes in Escherichia coli [Booth 2006]
Purification in Homo sapiens: recombinant enzyme [Booth 2006]; recombinant His-tagged wild-type and mutant enzymes from Escherichia coli by nickel affinity chromatography, the His-tag is cleaved by thrombin followed by gel filtration, over 95% purity [Booth 2006]
Application in Homo sapiens: diagnostics (enzyme glyoxylate reductase/hydroxypyruvate reductase is a prognostic marker for hepatocellular carcinoma patients after curative resection. Patients with negative GRHPR both in tumor tissues and nontumoral tissues have a significantly shorter survival time than those with positive GRHPR. Multivariate analysis establishes that GRHPR is detected in nontumoral tissues as an independent prognostic factor for patients with hepatocellular carcinoma, overview) [Pan 2013]
Names used in Homo sapiens: glyoxylate reductase [Mdluli 2005]; GR/HPR [Mdluli 2005]; GRHPR [Mdluli 2005, Booth 2006, Pan 2013, Zong 2016]; the enzyme shows bifunctionality also performing the reaction of hydroxypyruvate reductase, EC 1.1.1.81 [Mdluli 2005, Booth 2006]; glyoxylate reductase/hydroxypyruvate reductase [Genolet 2005, Booth 2006, Pan 2013, Zong 2016]; GRHRP [Genolet 2005]; D-2-hydroxy-acid dehydrogenase [Booth 2006]; GRHPR (bifunctional enzyme with glyoxylate reductase and hydroxypyruvate reductase activities) [Zong 2016]

Protein in Saccharomyces cerevisiae: studied in [Fukuda 1980, Tochikura 1979, Yadav 2020]; ORF YNL274c [Rintala 2007]
Natural substrates and products in Saccharomyces cerevisiae: glyoxylate + NAD(P)H -> glycolate + NAD(P)+ [Fukuda 1980, Tochikura 1979]; glyoxylate + NADPH + H+ <=> glycolate + NADP+ [Rintala 2007]; glyoxylate + NADPH + H+ -> glycolate + NADP+ [Yadav 2020]
Substrates and products in Saccharomyces cerevisiae: glyoxylate + NAD(P)H -> glycolate + NAD(P)+ (7% of activity with glyoxylate) [Fukuda 1980]; glyoxylate + NADH + H+ <=> glycolate + NAD+ [Fukuda 1980]; hydroxypyruvate + NAD(P)H + H+ -> glycerate + NAD(P)+ [Fukuda 1980]; glyoxal + NADPH -> glycol + NADP+ (isoenzyme 1, 16% activity of glyxoxylate) [Tochikura 1979]; glyoxylate + NAD(P)H => glycolate + NAD(P)+ [Tochikura 1979]; hydroxypyruvate + NAD(P)H + H+ -> glycerate + NAD(P)+ (isoenzyme 1, hydroxypyruvate shows 15% of the activity of glyoxylate) [Tochikura 1979]; oxaloacetate + NADPH -> malate + NADP+ (isoenzyme 1, 12% activity of glyoxylate) [Tochikura 1979]; 2-oxoisocaproate + NADPH + H+ -> 2-hydroxy-4-methylpentanoate + NADP+ (low activity) [Rintala 2007]; hydroxypyruvate + NADPH + H+ -> D-glycerate + NADP+ (15% activity compared to glyoxylate) [Rintala 2007]; glyoxylate + NADPH + H+ -> glycolate + NADP+ (highest activity) [Yadav 2020]; hydroxypyruvate + NADPH + H+ -> D-glycerate + NADP+ [Yadav 2020]; no activity with glycolate, pyruvate, L-alanine, and glycine [Yadav 2020]
Cofactors in Saccharomyces cerevisiae: NAD(P)H [Fukuda 1980]; NAD(P)H (specific for NADPH) [Tochikura 1979]; NADPH (specific for NADPH) [Tochikura 1979]; NADP+ [Rintala 2007]; NADPH (preferred cofactor, NADH gives only 4% of the activity with NADPH) [Rintala 2007]; NADPH [Yadav 2020]
Inhibitors (-) in Saccharomyces cerevisiae: iodoacetamide (isoenzyme 2, 1 mM, 87% inhibition, isoenzyme 1, 1 mM, 17% inhibition) [Fukuda 1980, Tochikura 1979]; iodoacetate (isoenzyme 2, 1 mM, 97% inhibition, isoenzyme 1, 1 mM, 18% inhibition) [Fukuda 1980, Tochikura 1979]; N-ethylmaleimide (1 mM, 58% inhibition) [Fukuda 1980]; p-chloromercuribenzoate (isoenzyme 2, 1 mM, complete inhibition, 0.1 mM, 88% inhibition, 29% inhibition in the presence of 1 mM dithiothreitol, 21% inhibition in the presence of 1 mM L-cysteine, isoenzyme 1, 1 mM, 59% inhibition) [Fukuda 1980, Tochikura 1979]; 2-mercaptoethanol (isoenzyme 1, 1 mM, 19% inhibition) [Tochikura 1979]; cysteine (isoenzyme 1, 1 mM, 29% inhibition) [Tochikura 1979]; dithiothreitol (isoenzyme 1, 1 mM, 41% inhibition, 10 mM, 87% inhibition) [Tochikura 1979]; glutathione (isoenzyme 1, 1 mM, 12% inhibition) [Tochikura 1979]; nitrate (isoenzyme 1, 50 mM, 50% inhibition) [Tochikura 1979]; Sodium fluoride (isoenzyme 1, 10 mM, 32% inhibition) [Tochikura 1979]; sodium iodide (isoenzyme 1, 50 mM, 37% inhibition of glyoxylate reduction) [Tochikura 1979]
KM in Saccharomyces cerevisiae: 0.0057 mM for NADPH [Fukuda 1980]; 0.43 mM for NADH [Fukuda 1980]; 1.4 mM for Hydroxypyruvate [Fukuda 1980]; 16 mM for glyoxylate [Fukuda 1980]; 0.004 mM for NADPH (isoenzyme 1) [Tochikura 1979]; 13 mM for glyoxylate (isoenzyme 1) [Tochikura 1979]
Specific activity in Saccharomyces cerevisiae: 61.7 µmol/min/mg (isoenzyme 2) [Fukuda 1980]; 3.89 µmol/min/mg (isoenzyme 1) [Tochikura 1979]; activities of wild-type and mutant strains, overview [Rintala 2007]; 0.04 µmol/min/mg (strain BY4742, substrate glyoxylate) [Rintala 2007]; 13.8 µmol/min/mg (purified recombinant enzyme, substrate glyoxylate) [Rintala 2007]
Localisation in Saccharomyces cerevisiae: mitochondrion [Yadav 2020]
Variants in Saccharomyces cerevisiae: deletion of the glyoxylate reductase-encoding gene leads to higher biomass concentration after diauxic shift, overview [Rintala 2007]
Molecular weight in Saccharomyces cerevisiae: 31000 Da (isoenzyme 1, gel filtration) [Tochikura 1979]
pH optimum in Saccharomyces cerevisiae: 6-7.5 (reduction of hydroxypyruvate) [Fukuda 1980]; 6-6.3 [Fukuda 1980]; 5.5-7.2 (isoenzyme 1) [Tochikura 1979]; 7 (assay at) [Rintala 2007]
Temperature optimum in Saccharomyces cerevisiae: 30 °C (assay at) [Rintala 2007]
Thermal stability in Saccharomyces cerevisiae: 40 °C (isoenzyme 2, 90% loss of activity after 5 min, 20% glycerol protects from inactivation, enzyme retains 65% of its activity after 5 min at 40°C) [Fukuda 1980]; 40 °C (isoenzyme 1, 20% loss of activity after 5 min, complete inactivation above 50°C) [Tochikura 1979]
Storage in Saccharomyces cerevisiae: isoenzyme 2, 4°C, 10 mM, potassium phosphate, pH 7.0, 20% glycerol, 1 week, 10% loss of activity [Fukuda 1980]; isoenzyme 1, 4°C, 10 mM potassium phosphate, pH 7.0, 1 week, 20% loss of activity [Tochikura 1979]
Cloning in Saccharomyces cerevisiae: ORF YNL274c, DNA and amino acid sequence determination and analysis, expression in yeast strains, overview [Rintala 2007]; expressed in Escherichia coli BL21(DE3) cells [Yadav 2020]
Purification in Saccharomyces cerevisiae: isoenzyme 2, protamine sulfate, DEAE-cellulose, hydroxyapatite, Sephadex G-150, phosphocellulose [Fukuda 1980]; isoenzyme 1, protamine sulfate, DEAE-cellulose, hydroxylapatite, Sephadex G-150, DEAE-cellulose, hydroxylapatite [Tochikura 1979]; Ni-NTA column chromatography [Yadav 2020]
Names used in Saccharomyces cerevisiae: GOR1 [Rintala 2007, Yadav 2020]; cf. EC 1.1.1.26 [Rintala 2007]; Gor1p [Yadav 2020]

Protein in Oryza sativa: studied in [Zarei 2017]
Natural substrates and products in Oryza sativa: glyoxylate + NADPH + H+ -> glycolate + NADP+ [Zarei 2017]
Substrates and products in Oryza sativa: glyoxylate + NADPH + H+ -> glycolate + NADP+ (the enzyme prefers glyoxylate over succinic semialdehyde, and has a high affinity for their co-substrate NADPH) [Zarei 2017]; succinic semialdehyde + NADPH + H+ -> 4-hydroxybutyrate + NADP+ (the enzyme prefers glyoxylate over succinic semialdehyde, and has a high affinity for their co-substrate NADPH) [Zarei 2017]
Cofactors in Oryza sativa: NADPH (the highest catalytic efficiency is observed for NADPH) [Zarei 2017]
Inhibitors (-) in Oryza sativa: NADP+ [Zarei 2017]
KM in Oryza sativa: 0.0084 mM for NADPH (isoform GLYR2, with glyoxylate as cosubstrate, at pH 7.1 and 25°C) [Zarei 2017]; 0.0088 mM for NADPH (isoform GLYR1, with glyoxylate as cosubstrate, at pH 6.5 and 25°C) [Zarei 2017]; 0.0125 mM for NADPH (isoform GLYR2, with succinic semialdehyde as cosubstrate, at pH 7.1 and 25°C) [Zarei 2017]; 0.0191 mM for glyoxylate (isoform GLYR2, at pH 7.1 and 25°C) [Zarei 2017]; 0.0362 mM for NADPH (isoform GLYR1, with succinic semialdehyde as cosubstrate, at pH 6.5 and 25°C) [Zarei 2017]; 0.0532 mM for glyoxylate (isoform GLYR1, at pH 6.5 and 25°C) [Zarei 2017]; 1.457 mM for Succinic semialdehyde (isoform GLYR2, at pH 7.1 and 25°C) [Zarei 2017]; 4.003 mM for Succinic semialdehyde (isoform GLYR1, at pH 6.5 and 25°C) [Zarei 2017]
kcat in Oryza sativa: 6.5 s-1 for NADPH (isoform GLYR2, with succinic semialdehyde as cosubstrate, at pH 7.1 and 25°C) [Zarei 2017]; 7.2 s-1 for Succinic semialdehyde (isoform GLYR2, at pH 7.1 and 25°C) [Zarei 2017]; 8.9 s-1 for NADPH (isoform GLYR2, with glyoxylate as cosubstrate, at pH 7.1 and 25°C) [Zarei 2017]; 10.7 s-1 for NADPH (isoform GLYR1, with succinic semialdehyde as cosubstrate, at pH 6.5 and 25°C) [Zarei 2017]; 10.8 s-1 for glyoxylate (isoform GLYR2, at pH 7.1 and 25°C) [Zarei 2017]; 14.2 s-1 for NADPH (isoform GLYR1, with glyoxylate as cosubstrate, at pH 6.5 and 25°C) [Zarei 2017]; 21.9 s-1 for Succinic semialdehyde (isoform GLYR1, at pH 6.5 and 25°C) [Zarei 2017]; 33.7 s-1 for glyoxylate (isoform GLYR1, at pH 6.5 and 25°C) [Zarei 2017]
kcat/KM in Oryza sativa: 5.1 mM-1 s-1 for Succinic semialdehyde (isoform GLYR2, at pH 7.1 and 25°C) [Zarei 2017]; 5.4 mM-1 s-1 for Succinic semialdehyde (isoform GLYR1, at pH 6.5 and 25°C) [Zarei 2017]; 290 mM-1 s-1 for NADPH (isoform GLYR1, with succinic semialdehyde as cosubstrate, at pH 6.5 and 25°C) [Zarei 2017]; 349 mM-1 s-1 for glyoxylate (isoform GLYR2, at pH 7.1 and 25°C) [Zarei 2017]; 525 mM-1 s-1 for NADPH (isoform GLYR2, with succinic semialdehyde as cosubstrate, at pH 7.1 and 25°C) [Zarei 2017]; 636 mM-1 s-1 for glyoxylate (isoform GLYR1, at pH 6.5 and 25°C) [Zarei 2017]; 1040 mM-1 s-1 for NADPH (isoform GLYR2, with glyoxylate as cosubstrate, at pH 7.1 and 25°C) [Zarei 2017]; 1729 mM-1 s-1 for NADPH (isoform GLYR1, with glyoxylate as cosubstrate, at pH 6.5 and 25°C) [Zarei 2017]
Localisation in Oryza sativa: cytosol (isoform GLYR1) [Zarei 2017]; mitochondrion (isoform GLYR2) [Zarei 2017]; plastid (isoform GLYR2) [Zarei 2017]
Source tissue in Oryza sativa: leaf [Zarei 2017]
Subunits in Oryza sativa: x * 30500, isoform GLYR1, calculated from amino acid sequence [Zarei 2017]; x * 31400, isoform GLYR2, calculated from amino acid sequence [Zarei 2017]
pH optimum in Oryza sativa: 6 (isoform GLYR1) [Zarei 2017]; 6.8 (isoform GLYR2) [Zarei 2017]
pH range in Oryza sativa: 5.5-7 (enzyme isoform GLYR1 retains at least half of maximal activity over the pH range of 5.5-7.0) [Zarei 2017]
Cloning in Oryza sativa: expressed in Escherichia coli BL21(DE3) cells [Zarei 2017]
Purification in Oryza sativa: nickel affinity column chromatography [Zarei 2017]
Names used in Oryza sativa: glyoxylate/succinic semialdehyde reductase [Zarei 2017]; GLYR1 (isoform) [Zarei 2017]; GLYR2 (isoform) [Zarei 2017]

Protein in Malus domestica: A0A1C8M582, A0A1C8M593 [Zarei 2017]
Natural substrates and products in Malus domestica: glyoxylate + NADPH + H+ -> glycolate + NADP+ [Zarei 2017]
Substrates and products in Malus domestica: glyoxylate + NADPH + H+ -> glycolate + NADP+ (the enzyme prefers glyoxylate over succinic semialdehyde, and has a high affinity for their co-substrate NADPH) [Zarei 2017]; succinic semialdehyde + NADPH + H+ -> 4-hydroxybutyrate + NADP+ (the enzyme prefers glyoxylate over succinic semialdehyde, and has a high affinity for their co-substrate NADPH) [Zarei 2017]
Cofactors in Malus domestica: NADPH (the highest catalytic efficiency is observed for NADPH) [Zarei 2017]
Inhibitors (-) in Malus domestica: NADP+ [Zarei 2017]
KM in Malus domestica: 0.0018 mM for NADPH (isoform GLYR2, with glyoxylate as cosubstrate, at pH 7.3 and 25°C) [Zarei 2017]; 0.0033 mM for NADPH (isoform GLYR1, with glyoxylate as cosubstrate, at pH 7.5 and 25°C) [Zarei 2017]; 0.0074 mM for NADPH (isoform GLYR1, with succinic semialdehyde as cosubstrate, at pH 7.5 and 25°C) [Zarei 2017]; 0.0117 mM for NADPH (isoform GLYR2, with succinic semialdehyde as cosubstrate, at pH 7.3 and 25°C) [Zarei 2017]; 0.0141 mM for glyoxylate (isoform GLYR1, at pH 7.5 and 25°C) [Zarei 2017]; 0.0239 mM for glyoxylate (isoform GLYR2, at pH 7.3 and 25°C) [Zarei 2017]; 1.133 mM for Succinic semialdehyde (isoform GLYR1, at pH 7.5 and 25°C) [Zarei 2017]; 6.5 mM for Succinic semialdehyde (isoform GLYR2, at pH 7.3 and 25°C) [Zarei 2017]
kcat in Malus domestica: 4.6 s-1 for Succinic semialdehyde (isoform GLYR1, at pH 7.5 and 25°C) [Zarei 2017]; 5.5 s-1 for NADPH (isoform GLYR1, with succinic semialdehyde as cosubstrate, at pH 7.5 and 25°C) [Zarei 2017]; 8.6 s-1 for NADPH (isoform GLYR2, with succinic semialdehyde as cosubstrate, at pH 7.3 and 25°C) [Zarei 2017]; 10.3 s-1 for Succinic semialdehyde (isoform GLYR2, at pH 7.3 and 25°C) [Zarei 2017]; 15.7 s-1 for NADPH (isoform GLYR2, with glyoxylate as cosubstrate, at pH 7.3 and 25°C) [Zarei 2017]; 19.1 s-1 for glyoxylate (isoform GLYR2, at pH 7.3 and 25°C) [Zarei 2017]; 22.3 s-1 for NADPH (isoform GLYR1, with glyoxylate as cosubstrate, at pH 7.5 and 25°C) [Zarei 2017]; 30.9 s-1 for glyoxylate (isoform GLYR1, at pH 7.5 and 25°C) [Zarei 2017]
kcat/KM in Malus domestica: 1.6 mM-1 s-1 for Succinic semialdehyde (isoform GLYR2, at pH 7.3 and 25°C) [Zarei 2017]; 5.1 mM-1 s-1 for Succinic semialdehyde (isoform GLYR1, at pH 7.5 and 25°C) [Zarei 2017]; 796 mM-1 s-1 for glyoxylate (isoform GLYR2, at pH 7.3 and 25°C) [Zarei 2017]; 832 mM-1 s-1 for NADPH (isoform GLYR1, with succinic semialdehyde as cosubstrate, at pH 7.5 and 25°C) [Zarei 2017]; 833 mM-1 s-1 for NADPH (isoform GLYR2, with succinic semialdehyde as cosubstrate, at pH 7.3 and 25°C) [Zarei 2017]; 2230 mM-1 s-1 for glyoxylate (isoform GLYR1, at pH 7.5 and 25°C) [Zarei 2017]; 6803 mM-1 s-1 for NADPH (isoform GLYR1, with glyoxylate as cosubstrate, at pH 7.5 and 25°C) [Zarei 2017]; 10070 mM-1 s-1 for NADPH (isoform GLYR2, with glyoxylate as cosubstrate, at pH 7.3 and 25°C) [Zarei 2017]
Localisation in Malus domestica: cytosol (isoform GLYR1) [Zarei 2017]; mitochondrion (isoform GLYR2) [Zarei 2017]; plastid (isoform GLYR2) [Zarei 2017]
Source tissue in Malus domestica: fruit [Zarei 2017]
Subunits in Malus domestica: x * 31800, isoform GLYR1, calculated from amino acid sequence [Zarei 2017]; x * 33100, isoform GLYR2, calculated from amino acid sequence [Zarei 2017]
pH optimum in Malus domestica: 6.8 [Zarei 2017]
pH range in Malus domestica: 5.5-7 (enzyme isoform GLYR1 retains at least half of maximal activity over the pH range of 5.5-7.0) [Zarei 2017]
Cloning in Malus domestica: expressed in Escherichia coli BL21(DE3) cells [Zarei 2017]
Purification in Malus domestica: nickel affinity column chromatography [Zarei 2017]
Names used in Malus domestica: glyoxylate/succinic semialdehyde reductase [Zarei 2017]; GLYR1 (isoform) [Zarei 2017]; GLYR2 (isoform) [Zarei 2017]

Protein in Spinacia oleracea: studied in [Kleczkowski 1995, Kleczkowski 1986, Mulligan 1983]
Natural substrates and products in Spinacia oleracea: glyoxylate + NAD(P)H -> glycolate + NAD(P)+ [Kleczkowski 1995, Kleczkowski 1986, Mulligan 1983]
Substrates and products in Spinacia oleracea: glyoxylate + NADH + H+ <=> glycolate + NAD+ [Kleczkowski 1995, Kleczkowski 1986]
Cofactors in Spinacia oleracea: NAD(P)H (highly specific for NADPH) [Kleczkowski 1995]; NADPH (highly specific for NADPH) [Kleczkowski 1995]; NAD(P)H [Kleczkowski 1986, Mulligan 1983]
Activators (+) in Spinacia oleracea: phosphate (20 mM, 17% activation) [Kleczkowski 1995]
Inhibitors (-) in Spinacia oleracea: 2-mercaptoethanol (5 mM, 37% inhibition, incubation for 1 min) [Kleczkowski 1995]; alpha-ketoglutarate (5 mM, 57% inhibition) [Kleczkowski 1995]; ATP (5 mM, 28% inhibition) [Kleczkowski 1995]; Carbonate (20 mM, 7-16% inhibition) [Kleczkowski 1995]; chloride (20 mM, 7-16% inhibition) [Kleczkowski 1995]; cyanide (2 mM, 46% inhibition, 20 mM, 92% inhibition) [Kleczkowski 1995]; diethyldicarbonate (1 mM, 33% inhibition, incubation for 1 min) [Kleczkowski 1995]; dithiothreitol (5 mM, 51% inhibition, incubation for 1 min) [Kleczkowski 1995]; glycolate (5 mM, 42% inhibition) [Kleczkowski 1995]; iodoacetamide (1 mM, 28% inhibition, incubation for 1 min) [Kleczkowski 1995]; NADP+ (competitive product inhibition) [Kleczkowski 1995]; nitrate (20 mM, 7-16% inhibition) [Kleczkowski 1995]; nitrite (20 mM, 7-16% inhibition) [Kleczkowski 1995]; PMSF (1 mM, 30% inhibition, incubation for 1 min) [Kleczkowski 1995]; pyruvate (5 mM, 33% inhibition) [Kleczkowski 1995]
KM in Spinacia oleracea: 0.006 mM for NADPH [Kleczkowski 1995]; 0.059 mM for glyoxylate (cofactor NADPH) [Kleczkowski 1995]; 0.3 mM for NADH [Kleczkowski 1995]; 1.1 mM for glyoxylate (cofactor NADH) [Kleczkowski 1995, Kleczkowski 1986]; 0.003 mM for NADPH [Kleczkowski 1986]; 0.085 mM for glyoxylate (cofactor NADPH) [Kleczkowski 1986]; 0.15 mM for NADH [Kleczkowski 1986]; 0.14 mM for glyoxylate [Mulligan 1983]
Specific activity in Spinacia oleracea: 210.6 µmol/min/mg [Kleczkowski 1986]; 3 micromol/min mg chlorophyll, chloroplast preparations [Mulligan 1983]
Localisation in Spinacia oleracea: cytosol [Kleczkowski 1995]; chloroplast [Mulligan 1983]
Source tissue in Spinacia oleracea: leaf [Kleczkowski 1995, Kleczkowski 1986]
Subunits in Spinacia oleracea: tetramer (4 * 33000, SDS-PAGE) [Kleczkowski 1986]
Molecular weight in Spinacia oleracea: 33000 Da (4 * 33000, SDS-PAGE) [Kleczkowski 1986]; 125000 Da (gel filtration) [Kleczkowski 1986]
pH optimum in Spinacia oleracea: 6.5-7.4 [Kleczkowski 1986]
Purification in Spinacia oleracea: ammonium sulfate, affinity chromatography, Sephadex G-75SF, AgdApP-4 [Kleczkowski 1986]

Protein in Acetobacter aceti: studied in [Kumsab 2020]
Natural substrates and products in Acetobacter aceti: glyoxylate + NADH + H+ -> glycolate + NAD+ (the specific activity with NADPH is slightly higher as that with NADH) [Kumsab 2020]; glyoxylate + NADPH + H+ -> glycolate + NADP+ (the specific activity with NADPH is slightly higher as that with NADH) [Kumsab 2020]
Substrates and products in Acetobacter aceti: glycolate + NAD+ -> glyoxylate + NADH + H+ (the reaction occurs only at pH 9.0) [Kumsab 2020]; glycolate + NADP+ -> glyoxylate + NAPDH + H+ (the reaction occurs only at pH 9.0) [Kumsab 2020]; the enzyme exhibits no activity against succinic semialdehyde, hydroxypyruvate, formate, acetate, oxalate, 3-hydroxypropionate, DL-glycerate, pyruvate, and phenylpyruvate, formaldehyde, acetaldehyde, glutaraldehyde, glyoxal, methylglyoxal, and phenylglyoxal. The enzyme does not catalyze NAD(P)+-dependent glycolate oxidation at pH 4.0 and 7.0. DL-lactate, L-malate, (S)-hydroxyisobutyrate, and (R)-hydroxyisobutyrate, D-serine, L-serine, D-threonine, and L-threonine are inert as substrates of the enzyme when examined at pH of 4.0, 6.0, and 9.0 [Kumsab 2020]
Cofactors in Acetobacter aceti: NADH [Kumsab 2020]; NADPH [Kumsab 2020]
Inhibitors (-) in Acetobacter aceti: ethanol (enzyme activity is decreased to 20% by incubation with 60% (v/v) ethanol) [Kumsab 2020]; Fe3+ (15% inhibition at 1 mM) [Kumsab 2020]; Hg2+ (30% inhibition at 1 mM) [Kumsab 2020]
KM in Acetobacter aceti: 0.38 mM for glyoxylate (with NADPH as cosubstrate, at pH 4.0 and 45°C) [Kumsab 2020]; 0.58 mM for glyoxylate (with NADH as cosubstrate, at pH 4.0 and 45°C) [Kumsab 2020]; 309 mM for glycolate (with NAD+ as cosubstrate, at pH 9.0 and 45°C) [Kumsab 2020]; 334 mM for glycolate (with NADP+ as cosubstrate, at pH 9.0 and 45°C) [Kumsab 2020]
kcat in Acetobacter aceti: 4.8 s-1 for glycolate (with NAD+ as cosubstrate, at pH 9.0 and 45°C) [Kumsab 2020]; 10 s-1 for glycolate (with NADP+ as cosubstrate, at pH 9.0 and 45°C) [Kumsab 2020]; 530 s-1 for glyoxylate (with NADH as cosubstrate, at pH 4.0 and 45°C) [Kumsab 2020]; 570 s-1 for glyoxylate (with NADPH as cosubstrate, at pH 4.0 and 45°C) [Kumsab 2020]
kcat/KM in Acetobacter aceti: 0.048 mM-1 s-1 for glycolate (with NAD+ as cosubstrate, at pH 9.0 and 45°C) [Kumsab 2020]; 0.1 mM-1 s-1 for glycolate (with NADP+ as cosubstrate, at pH 9.0 and 45°C) [Kumsab 2020]; 910 mM-1 s-1 for glyoxylate (with NADH as cosubstrate, at pH 4.0 and 45°C) [Kumsab 2020]; 1500 mM-1 s-1 for glyoxylate (with NADPH as cosubstrate, at pH 4.0 and 45°C) [Kumsab 2020]
Specific activity in Acetobacter aceti: 463 µmol/min/mg (crude extract, the reaction mixture contains 100 mM citrate buffer (pH 4.0), 1 mM glyoxylate, and 0.15 mM NADPH at 45°C) [Kumsab 2020]; 1300 µmol/min/mg (after 2.81fold purification, the reaction mixture contains 100 mM citrate buffer (pH 4.0), 1 mM glyoxylate, and 0.15 mM NADPH at 45°C) [Kumsab 2020]
Subunits in Acetobacter aceti: x * 328000, calculated from amino acid sequence [Kumsab 2020]; x * 330000, SDS-PAGE [Kumsab 2020]
pH optimum in Acetobacter aceti: 4 [Kumsab 2020]
pH range in Acetobacter aceti: 3.5-8 (approximately 50% of the activity is retained at a pH of 3.5 and 8.0, respectively) [Kumsab 2020]
Temperature optimum in Acetobacter aceti: 45 °C [Kumsab 2020]
Temperature range in Acetobacter aceti: 30-45 °C (the enzyme shows relatively high activity over a broad temperature range (30-45°C)) [Kumsab 2020]
pH stability in Acetobacter aceti: 4-11 (more than 80% of the activity is retained over the pH range of 4.0-11.0 for 1 h on ice) [Kumsab 2020]
Thermal stability in Acetobacter aceti: 65 °C (the enzyme retains 90% activity at up to 65°C for 10 min and inactivated rapidly when the temperature exceeds 70°C) [Kumsab 2020]
Cloning in Acetobacter aceti: expressed in Escherichia coli BL21(DE3) cells [Kumsab 2020]
Purification in Acetobacter aceti: Ni-NTA column chromatography [Kumsab 2020]
Names used in Acetobacter aceti: aac4036 [Kumsab 2020]; glyoxylate reductase [Kumsab 2020]; NAD(P)H-dependent GR [Kumsab 2020]

References:
[Kleczkowski 1995] Kleczkowski, L.A. Kinetics and regulation of the NAD(P)H-dependent glyoxylate-specific reductase from spinach leaves (1995), Z. Naturforsch. C, 50, 21-28.
[Kleczkowski 1986] Kleczkowski, L.A.; Randall, D.D.; Blevins, D.G. Purification and characterization of a novel NADPH(NADH)-dependent glyoxylate reductase from spinach leaves. Comparison of immunological properties of leaf glyoxylate reductase and hydroxypyruvate reductase (1986), Biochem. J., 239, 653-659.
[Mulligan 1983] Mulligan, R.M.; Wilson, B.; Tolbert, N.E. Effects of glyoxylate on photosynthesis by intact chloroplasts (1983), Plant Physiol., 72, 415-419.
[Fukuda 1980] Fukuda, H.; Moriguchi, M.; Tochikura, T. Purification and enzymatic properties of glyoxylate reductase II from baker's yeast (1980), J. Biochem., 87, 841-846.
[Tochikura 1979] Tochikura, T.; Fukuda, H.; Moriguchi, M. Purification and properties of glyoxylate reductase I from baker's yeast (1979), J. Biochem., 86, 105-110.
[Mdluli 2005] Mdluli, K.; Booth, M.P.; Brady, R.L.; Rumsby, G. A preliminary account of the properties of recombinant human glyoxylate reductase (GRHPR), LDHA and LDHB with glyoxylate, and their potential roles in its metabolism (2005), Biochim. Biophys. Acta, 1753, 209-216.
[Genolet 2005] Genolet, R.; Kersten, S.; Braissant, O.; Mandard, S.; Tan, N.S.; Bucher, P.; Desvergne, B.; Michalik, L.; Wahli, W. Promoter rearrangements cause species-specific hepatic regulation of the glyoxylate reductase/hydroxypyruvate reductase gene by the peroxisome proliferator-activated receptor alpha (2005), J. Biol. Chem., 280, 24143-24152.
[Booth 2006] Booth, M.P.; Conners, R.; Rumsby, G.; Brady, R.L. Structural basis of substrate specificity in human glyoxylate reductase/hydroxypyruvate reductase (2006), J. Mol. Biol., 360, 178-189.
[Rintala 2007] Rintala, E.; Pitkanen, J.; Vehkomaki, M.; Penttila, M.; Ruohonen, L. The ORF YNL274c (GOR1) codes for glyoxylate reductase in Saccharomyces cerevisiae (2007), Yeast, 24, 129-136.
[Pan 2013] Pan, Y.; Ni, R.; Deng, Q.; Huang, X.; Zhang, Y.; Lu, C.; Li, F.; Huang, D.; He, S.; Chen, B. Glyoxylate reductase/hydroxypyruvate reductase: a novel prognostic marker for hepatocellular carcinoma patients after curative resection (2013), Pathobiology, 80, 155-162.
[Zong 2016] Zong, C.; Nie, X.; Zhang, D.; Ji, Q.; Qin, Y.; Wang, L.; Jiang, D.; Gong, C.; Liu, Y.; Zhou, G. Up regulation of glyoxylate reductase/hydroxypyruvate reductase (GRHPR) is associated with intestinal epithelial cells apoptosis in TNBS-induced experimental colitis (2016), Pathol. Res. Pract., 212, 365-371.
[Kumsab 2020] Kumsab, J.; Tobe, R.; Kurihara, T.; Hirose, Y.; Omori, T.; Mihara, H. Characterization of a novel class of glyoxylate reductase belonging to the beta-hydroxyacid dehydrogenase family in Acetobacter aceti (2020), Biosci. Biotechnol. Biochem., 84, 2303-2310 .
[Zarei 2017] Zarei, A.; Brikis, C.J.; Bajwa, V.S.; Chiu, G.Z.; Simpson, J.P.; DeEll, J.R.; Bozzo, G.G.; Shelp, B.J. Plant glyoxylate/succinic semialdehyde reductases comparative biochemical properties, function during chilling stress, and subcellular localization (2017), Front. Plant Sci., 8, 1399 .
[Yadav 2020] Yadav, S.; Mody, T.A.; Sharma, A.; Bachhawat, A.K. A genetic screen to identify genes influencing the secondary redox couple NADPH/NADP+ in the yeast Saccharomyces cerevisiae (2020), G3 (Bethesda), 10, 371-378 .